dsg2.1 (ZFIN:ZDB-GENE-030131-7531)
Organism: Danio rerio
Type: Gene Ontology causal activity model

Annotated activities:
- dsg2.1 acts causally upstream of or within desmosome assembly [PMID 22235774]
- dsg2.1 acts causally upstream of or within epiboly involved in gastrulation with mouth forming second [PMID 22235774]
- dsg2.1 acts causally upstream of or within convergent extension involved in gastrulation [PMID 22235774]